Kinetic measurements of one enzymatic reaction
Rattus norvegicus: 3alpha-hydroxysteroid dehydrogenase (A-specific) (EC 1.1.1.213), Akr1c9 (P23457). Source: Molecular cloning of a novel type of rat cytoplasmic 17beta-hydroxysteroid dehydrogenase distinct from the type 5 isozyme (PMID 16788056).
  forward direction; tissue liver; rate law Michaelis-Menten; recombinant; pH 7.4, 25 °C; concentration(NADP+) 0.001 M, Km(trans-Cyclohexa-3,5-diene-1,2-diol) 0.00037 M, kcat 0.06 s^-1
Rattus norvegicus: estradiol 17beta-dehydrogenase (EC 1.1.1.62), Akr1c1 (Q3MHS3). Source: Molecular cloning of a novel type of rat cytoplasmic 17beta-hydroxysteroid dehydrogenase distinct from the type 5 isozyme (PMID 16788056).
  forward direction; tissue liver; rate law Michaelis-Menten; recombinant; pH 7.4, 25 °C; kcat 0.06833 s^-1, kcat/Km(trans-Cyclohexa-3,5-diene-1,2-diol) 33.33 M^-1 s^-1, Km(trans-Cyclohexa-3,5-diene-1,2-diol) 0.0023 M, concentration(NADP+) 0.001 M

Reaction: 2 NADP+ + trans-Cyclohexa-3,5-diene-1,2-diol <-> 2 H+ + 2 NADPH + 2-Hydroxycyclohexa-3,5-diene-1-one (SABIO-RK)